Uba7: innate immunity interactions
Curated in InnateDB. Organism: Mus musculus.

Irf8 interacts with Uba7 (physical association; Uba7 dna). chromatin immunoprecipitation array, macrophage, ascites, PMID 21731497
Tal1 interacts with Uba7 (physical association; Uba7 dna). chromatin immunoprecipitation assay, hematopoietic progenitor cell, hematopoietic cell line, PMID 19346495